Napropamide: biotransformation pathway (enviPath, EAWAG-SOIL)

The route of aerobic degradation has been investigated in two soils. Degradation of the napropamide molecule occurred in aerobic soil at 20°C with loss of the N-alkyl group via hydrolysis to yield 2-(1-naphthyloxy)propionic acid (NOPA) and then to non-extractable bound residues and CO2 (Shaw 2001). In an earlier study (Lay 1989) carried out at 30°C with soil at 75% of the water holding capacity, two additional metabolites desethyl napropamide (DE-NPAM) and 1,4-naphthoquinone (NQ) were identified. 14CO2 was liberated following application of 14C-napropamide labelled in the 1-naphthyl position indicating a further breakdown of NOPA by ring cleavage. In addition bound residues were formed, showing that incorporation into soil organic matter also occurs. Analysis of soil bound 14C revealed the presence of 14C-fulvic acid and 14C-humic acid fractions. The metabolite NOPA was found at a maximum of 1.5% of the applied radioactivity (AR) at 90 days and declined to 0.4% at 120 days. Other minor metabolites were observed (all <5%) but they were not identified. No metabolites were detected that could exceed the trigger value of 10% AR.

Transformation steps:
1. CCN(CC)C(=O)C(C)OC1=CC=CC2=C1C=CC=C2 => CCNC(=O)C(C)OC1=CC=CC2=C1C=CC=C2; rule bt0243-4301 SMIRKS [#6,#7:6][#6:7](=[O:8])[#7;!$(N(CC)C(=O)C(O)C(C)(C)COP(O)(=O)OP(O)(=O)OCC1OC(C(O)C1OP(O)(O)=O)n1cnc2c(N)ncnc12)!$(NC(CCC(=O)NC(CS)C(=O)NCC([O-])=O)C([O-])=O):1]!@-[#6;A:2][H:3]>>[#6,#7:6][#6:7](=[O:8])[#7:1][H:3].[#6;A:2]=O
2. CCNC(=O)C(C)OC1=CC=CC2=C1C=CC=C2 => CC(C(=O)O)OC1=CC=CC2=C1C=CC=C2; rule bt0067-4013 SMIRKS [H:5][#7:1](-[#6,#7:7])-[#6:3](-[#1,#6:6])=[O:4]>>[#8-]-[#6:3](-[#1,#6:6])=[O:4].[H:5][#7:1]-[#6,#7:7]
3. CC(C(=O)O)OC1=CC=CC2=C1C=CC=C2 => 1-Napthol (C1=CC2=C(C=C1)C(=CC=C2)O); rule bt0023-3854 SMIRKS [H][#6;A;!$([#6]=[#8]):3]!@-[#8:2]!@-[#6;!$([#6]=[#8]):1]>>[#6:1]-[#8:2].[#6;A:3]=O
4. 1-Napthol (C1=CC2=C(C=C1)C(=CC=C2)O) => 1,4-Naphthoquinone (C1=CC2=C(C=C1)C(=O)C=CC2=O)
5. 1-Napthol (C1=CC2=C(C=C1)C(=CC=C2)O) => CO2 (C(=O)=O)
6. 1,4-Naphthoquinone (C1=CC2=C(C=C1)C(=O)C=CC2=O) => Phthalic acid (C1=CC(=C(C=C1)C(=O)O)C(=O)O)
7. 1,4-Naphthoquinone (C1=CC2=C(C=C1)C(=O)C=CC2=O) => CO2 (C(=O)=O)
8. Phthalic acid (C1=CC(=C(C=C1)C(=O)O)C(=O)O) => CO2 (C(=O)=O)